A compound

Properties:
* Formula: C14H23N3O15P2
* Exact mass: 535.0604
* Mol weight: 535.29

Reactions:
* UDP-L-Ara4O + L-Glutamate <=> this compound + 2-Oxoglutarate (R07659, EC 2.6.1.87)
* 10-Formyltetrahydrofolate + this compound <=> Tetrahydrofolate + UDP-L-Ara4FN (R07660, EC 2.1.2.13)

Pathways:
* O-Antigen nucleotide sugar biosynthesis (map00541)
* Metabolic pathways (map01100)
* Biosynthesis of nucleotide sugars (map01250)

Modules:
* Und-P-alpha-L-Ara4N biosynthesis, UDP-Glc => UDP-L-Ara4FN => Und-P-alpha-L-Ara4N (M00761)

Classification:
* Nucleotide sugars [br08020.html] > Monosaccharides vs nucleotides

This compound is UDP-L-Ara4N.
KEGG compound C16153
Also called: UDP-4-amino-4-deoxy-L-arabinose; UDP-4-amino-4-deoxy-beta-L-arabinopyranose

Cross-references:
* PubChem: 47205463
* ChEBI: 47025
* PDB-CCD: G3N[PDBj]
* J-GLOBAL: J2.798.390A
